alpha-glucan, water dikinase
EC 2.7.9.4
Class: Transferases > Transferring phosphorus-containing groups > Phosphotransferases with paired acceptors
Systematic name: ATP:alpha-glucan, water phosphotransferase
Also called: starch-related R1 protein; GWD

[Reaction]
  ATP + alpha-glucan + H2O = AMP + phospho-alpha-glucan + phosphate

[Substrates]
  ATP; alpha-glucan; H2O

[Products]
  AMP; phospho-alpha-glucan; phosphate

[Comment]
  Requires Mg2+. ATP appears to be the only phosphate donor. No activity could be detected using GTP, UTP, phosphoenolpyruvate or diphosphate [1]. The protein phosphorylates glucans exclusively on O-6 of glucosyl residues [2]. The protein phosphorylates itself with the beta-phosphate of ATP, which is then transferred to the glucan [1].

[Orthologs]
  alpha-glucan, water dikinase (R1, K08244): Arabidopsis SEX1, PWD

[History]
  EC 2.7.9.4 created 2002

[References]
  Ritte G et al. The starch-related R1 protein is an alpha -glucan, water dikinase. Proc Natl Acad Sci U S A 99:7166-71 (2002) PMID:12011472
  Ritte G et al. Phosphorylation of C6- and C3-positions of glucosyl residues in starch is catalysed by distinct dikinases. FEBS Lett 580:4872-6 (2006) PMID:16914145
